Possible Homo sapiens genes, matched automatically to the figure's text: EGF, EGFR, GRB2, GAB1, ARF6, CBL, PDK1

Caption: Besides well-known EGFR signaling pathways that link to the cell invasion and migration via activation of Ser/Thr kinases, EGFR can evoke a novel pathway that leads to the cancer invasion and metastasis, in which phosphorylated Tyr1068 or Tyr1086 binds directly to the PH domain of GEP100. Through this binding, GEP100 activates Arf6 and its downstream signaling pathway employing AMAP1 as its effector. For functioning of this pathway, it is prerequisite that both Arf6 and AMAP1 are highly overexpressed, and that Tyr1068 or Tyr1086 is highly phosphorylated. This EGFR-GEP100-Arf6-AMAP1 pathway plays pivotal roles not only in the formation and function of invadopodia, but also in perturbation of the E-cadherin-based cell–cell adhesion. Arf6 can be ubiquitinated by Fbx8, a component of the SCF complex. Loss of Fbx8 expression is frequently observed in different breast cancer cells, and contributes to their invasiveness. Monoubiquitination of AMAP1 by Cbl, via AMAP1's binding to CIN85, is also necessary for the invasion.
Paper: The EGFR-GEP100-Arf6-AMAP1 Signaling Pathway Specific to Breast Cancer Invasion and Metastasis†. Hisataka Sabe, et al. Traffic. 2009 Aug;10(8):982-993. PMC2721971, F3
Pathway figure: EGFR-GEP100-Arf6-AMAP1 Signaling Pathway Specific to Breast Cancer Invasion and Metastasis†
